entpd5a (ZFIN:ZDB-GENE-100419-1)
GO-CAM causal activity model. Organism: Danio rerio.

Annotated activities:
- entpd5a acts causally upstream of or within phosphate ion homeostasis [mutant phenotype: PMID 23236130]
- entpd5a acts causally upstream of or within bone mineralization [mutant phenotype: PMID 23236130]